Organism: Mycolicibacterium paratuberculosis (strain ATCC BAA-968 / K-10) (Mycobacterium paratuberculosis)

Sub-pathway: pyridoxine 5'-phosphate from D-erythrose 4-phosphate
Step 3 of 5: Putative phosphoserine aminotransferase, gene serC (MAP_0823c), UniProt Q742L2, EC 2.6.1.52
  O-phospho-L-serine + 2-oxoglutarate = 3-phosphooxypyruvate + L-glutamate [RHEA:14329]
  4-(phosphooxy)-L-threonine + 2-oxoglutarate = (R)-3-hydroxy-2-oxo-4-phosphooxybutanoate + L-glutamate [RHEA:16573]
  Cofactors: pyridoxal 5'-phosphate
  Location: Cytoplasm
  Evidence for the pathway: by sequence model

Pathway: pyridoxine 5'-phosphate biosynthesis (cofactor biosynthesis) in Mycolicibacterium paratuberculosis (strain ATCC BAA-968 / K-10) (Mycobacterium paratuberculosis).
